Automatic matches of the figure's words to Homo sapiens gene names (unchecked): KRT6B, KRT17, PCSK2, PKD2, CBX4, ENAH, SMC3, BCL2L11, KLK5, LGR5, KRT16, PCSK1, ENPP1, PKD1, TPD52, FLVCR1, RESF1, CELP, ELL3, BLNK

Caption: The workflow of this study. ScRNA reads were aligned to ‘hg38 reference genome’ and ‘repeatmasker tracks’ using STAR and sc–TE aligners to count both genes and TEs. In the next step, count matrixes were filtered, batch effects were removed, and all matrixes were integrated. Then, TEs were removed temporarily from the integrated matrix. After PCA and clustering, TEs were added, and DE analysis was conducted between all clusters. Finally, the correlation between DE TEs and some pathways was investigated. This figure was created by BioRender
Paper: Correlation of Myeloid-Derived Suppressor Cell Expansion with Upregulated Transposable Elements in Severe COVID-19 Unveiled in Single-Cell RNA Sequencing Reanalysis. Mitra Farahmandnejad, et al. Biomedicines. 2024 Feb;12(2). PMC10887269, F1
Pathway figure: Workflow of this study
